MNXR185946: reaction in the MetaNetX namespace

Reaction: L-alanine (MNXM1105732) + a quinoxaline-2-carboxyl-[aryl-carrier protein] (MNXM165100) + 2 ATP (MNXM3) + L-serine (MNXM737787) = 2 diphosphate (MNXM11) + a quinoxaline-2-carboxyl-D-seryl-L-alanyl-[non-ribosomal peptide synthase] (MNXM165101) + 2 H(+) (MNXM1) + 2 AMP (MNXM728294)
Mass and charge balanced.
Compounds:
- L-alanine (MNXM1105732; chebi:57972), C3H7NO2, charge 0, SMILES C[C@H]([NH3+])C(=O)[O-]
- a quinoxaline-2-carboxyl-[aryl-carrier protein] (MNXM165100; metacycM:QXC-ACP), C23H29N5O9PS*2, charge -1, SMILES [*]N[C@@H](COP(=O)([O-])OCC(C)(C)[C@@H](O)C(=O)NCCC(=O)NCCSC(=O)C1=NC2=CC=CC=C2N=C1)C([*])=O
- ATP (MNXM3; chebi:30616), C10H12N5O13P3, charge -4, SMILES NC1=NC=NC2=C1N=CN2[C@@H]1O[C@H](COP(=O)([O-])OP(=O)([O-])OP(=O)([O-])[O-])[C@@H](O)[C@H]1O
- L-serine (MNXM737787; chebi:33384), C3H7NO3, charge 0, SMILES [NH3+][C@@H](CO)C(=O)[O-]
- diphosphate (MNXM11; chebi:33019), HO7P2, charge -3, SMILES [H]OP(=O)([O-])OP(=O)([O-])[O-]
- a quinoxaline-2-carboxyl-D-seryl-L-alanyl-[non-ribosomal peptide synthase] (MNXM165101; metacycM:QXC-D-Ser-L-Ala-NRPS), C29H39N7O12PS*2, charge -1, SMILES [*]N[C@@H](COP(=O)([O-])OCC(C)(C)[C@@H](O)C(=O)NCCC(=O)NCCSC(=O)[C@H](C)NC(=O)[C@@H](CO)NC(=O)C1=NC2=CC=CC=C2N=C1)C([*])=O
- H(+) (MNXM1; mnx:PROTON), H, charge 1, SMILES [H+]
- AMP (MNXM728294; chebi:456215), C10H12N5O7P, charge -2, SMILES NC1=NC=NC2=C1N=CN2[C@@H]1O[C@H](COP(=O)([O-])[O-])[C@@H](O)[C@H]1O

The same reaction in each source database:
- ModelSEED rxn44804: 2 ATP + L-Alanine + L-Serine + QXC-ACP = 2 PPi + 2 AMP + 4 H+ + QXC-D-Ser-L-Ala-NRPS
